Candidate Homo sapiens genes, from OCR of the figure and alias matching: DHCR7, CYP27A1, CYP2R1, CYP3A4, CYP24A1, CYP27B1, VDR

Caption: Location of CYP27B1 activity in the metabolic pathway of vitamin D (based on Jenkinson 2019 [] and Feldman et al. 2014 [], with own modifications).
Paper: Single Nucleotide Polymorphisms in 25-Hydroxyvitamin D3 1-Alpha-Hydroxylase (CYP27B1) Gene: The Risk of Malignant Tumors and Other Chronic Diseases. Maria Latacz, et al. Nutrients. 2020 Mar;12(3):801. PMC7146376, Figure 2
Pathway figure: Location of CYP27B1 activity in the metabolic pathway of vitamin D (based on Jenkinson 2019  and Feldman et al
